MNXR203697: reaction in the MetaNetX namespace

Reaction: uridine(34) in tRNA (MNXM1090357) + GTP (MNXM1103553) + taurine (MNXM282) + A (MNXM35) + 5,10-methylenetetrahydrofolate (MNXM90098) + H2O (WATER) = 5-taurinomethyluridine(34) in tRNA (MNXM1090361) + GDP (MNXM1103285) + AH2 (MNXM1105763) + 7,8-dihydrofolate (MNXM281) + phosphate (MNXM9)
Not balanced or not checked.
Compounds:
- uridine(34) in tRNA (MNXM1090357; rheaG:11727)
- GTP (MNXM1103553; chebi:37565), C10H12N5O14P3, charge -4, SMILES NC1=NC2=C(N=CN2[C@@H]2O[C@H](COP(=O)([O-])OP(=O)([O-])OP(=O)([O-])[O-])[C@@H](O)[C@H]2O)C(=O)N1
- taurine (MNXM282; chebi:507393), C2H7NO3S, charge 0, SMILES [NH3+]CCS(=O)(=O)[O-]
- A (MNXM35; chebi:13193), H4*, charge 0, SMILES [H][*]([H])([H])[H]
- 5,10-methylenetetrahydrofolate (MNXM90098; chebi:12071), C20H21N7O6, charge -2, SMILES NC1=NC2=C(C(=O)N1)N1CN(C3=CC=C(C(=O)N[C@@H](CCC(=O)[O-])C(=O)[O-])C=C3)CC1CN2
- H2O (WATER; mnx:WATER), H2O, charge 0, SMILES [H]O[H]
- 5-taurinomethyluridine(34) in tRNA (MNXM1090361; rheaG:11732)
- GDP (MNXM1103285; chebi:58189), C10H12N5O11P2, charge -3, SMILES NC1=NC2=C(N=CN2[C@@H]2O[C@H](COP(=O)([O-])OP(=O)([O-])[O-])[C@@H](O)[C@H]2O)C(=O)N1
- AH2 (MNXM1105763; chebi:17499), H4*, charge 0, SMILES [H][*]([H])([H])[H]
- 7,8-dihydrofolate (MNXM281; chebi:57451), C19H19N7O6, charge -2, SMILES NC1=NC2=C(N=C(CNC3=CC=C(C(=O)N[C@@H](CCC(=O)[O-])C(=O)[O-])C=C3)CN2)C(=O)N1
- phosphate (MNXM9; chebi:43474), HO4P, charge -2, SMILES [H]OP(=O)([O-])[O-]

The same reaction in each source database:
- Rhea 83279: 5,10-methylenetetrahydrofolate + uridine(34) in tRNA + taurine + GTP + A + H2O = 5-taurinomethyluridine(34) in tRNA + 7,8-dihydrofolate + GDP + AH2 + phosphate + H(+)
